Illustration of this study’s results and a working model
BMP-induced Atoh8 attenuates osteoclastogenesis by suppressing Runx2 transcriptional activity and reducing the Rankl/Opg expression ratio in osteoblasts. Yuhei Yahiro, et al. Bone Res. 2020;8:32. PMC7463266, F9

Illustration of this study’s results and a working model. BMP signaling enhances the Rankl/Opg expression ratio in cells of the osteoblastic lineage to promote osteoclastic bone resorption in bone remodeling. Moreover, the BMP-Smad pathway directly induces Atoh8 in immature osteoblasts. Atoh8 interacts with Runx2 and inhibits Runx2 transcriptional activity to suppress autoregulation of Runx2 and subsequent osteoblastic differentiation, as well as the Rankl/Opg expression ratio, thereby regulating the osteoclast number negatively to prevent excessive BMP-mediated bone resorption (left panel). The enhanced Runx2 activity in Atoh8-KO mice likely limited osteoblast maturation to maintain bone formation, while Runx2 increased the Rankl/Opg expression ratio to promote bone resorption and loss (right panel)

Automatic matches of the figure's words to Homo sapiens gene names (unchecked): SMAD5, SMAD1, RUNX2, ATOH8
